Category: 7BS protein lysine methyltransferases
Organism: Homo sapiens
Source: HGNC, mainclass

Members (16):
ANTKMT, ATPSCKMT, CAMKMT, CSKMT, DOT1L, EEF1AKMT1, EEF1AKMT2, EEF1AKMT3, EEF1AKMT4, EEF2KMT, ETFBKMT, METTL13, METTL21A, METTL21C, METTL22, VCPKMT